superpathway of gibberellin biosynthesis (part 2 of 4)

Organisms with evidence: Arabidopsis thaliana
Source: PlantCyc 17.0

Reaction steps (part 2 of 4):
10. gibberellin A5 + dioxygen + 2-oxoglutarate => gibberellin A6 + succinate + CO2 (EC 1.14.11; RXN-14327)
   enzyme: GA5 2,3 epoxidase [Triticum aestivum], encoded by GA3ox2-1; evidence: PMID 16160850. Note: The Triticum aestivum (wheat) G3ox2 gene encodes for a gibberellin (GA) 3-oxidase (TaGA3ox2). Cell lysates of E.coli expressing GA3ox2 could catalyze the 3β-hydroxylation of a broad range of GAs including a) GAs with a C19 skeleton (GA9 and GA20), b) GAs with a C20 skeleton (GA15 and GA44), and c) 2,3-unsaturated GAs (GA5 and 2,3-didehydroGA9). TaGA3ox2 showed no activity in the presence of the C20 GAs GA12, GA53, GA24, GA19 and GA25. Interestingly, although TaGA3ox2 functions mainly as a 3β-hydroxylase, it was shown to also possess 2β-hydroxylase, 2,3-desaturase, 2,3-epoxidase and even 13-hydroxylase activities. Indeed, GA9, GA20, GA5, GA15 and 2,3-dehydroGA9 were converted to a variety of substrates (see enzymatic reactions below for detail). The enzyme was purified and shown to have Km and Vmax values of 1.00 μM and 20.3 nmol.min^-1.ml^-1 (GA9) and 2.02 μM and 16.6 nmol.min^-1.ml^-1 (GA20). Note: Two more isoforms of TaGA2ox2-1 have been described which all share the same catalytic activity. They are encoded by the following genes: G-9061 and G-9062.
11. gibberellin A5 + dioxygen + 2-oxoglutarate => gibberellin A3 + succinate + CO2 (EC 1.14.11; RXN-14318)
   enzyme: GA5 3β-hydroxylase [Triticum aestivum], encoded by GA3ox2-1; evidence: PMID 16160850. Note: The Triticum aestivum (wheat) G3ox2 gene encodes for a gibberellin (GA) 3-oxidase (TaGA3ox2). Cell lysates of E.coli expressing GA3ox2 could catalyze the 3β-hydroxylation of a broad range of GAs including a) GAs with a C19 skeleton (GA9 and GA20), b) GAs with a C20 skeleton (GA15 and GA44), and c) 2,3-unsaturated GAs (GA5 and 2,3-didehydroGA9). TaGA3ox2 showed no activity in the presence of the C20 GAs GA12, GA53, GA24, GA19 and GA25. Interestingly, although TaGA3ox2 functions mainly as a 3β-hydroxylase, it was shown to also possess 2β-hydroxylase, 2,3-desaturase, 2,3-epoxidase and even 13-hydroxylase activities. Indeed, GA9, GA20, GA5, GA15 and 2,3-dehydroGA9 were converted to a variety of substrates (see enzymatic reactions below for detail). The enzyme was purified and shown to have Km and Vmax values of 1.00 μM and 20.3 nmol.min^-1.ml^-1 (GA9) and 2.02 μM and 16.6 nmol.min^-1.ml^-1 (GA20). Note: Two more isoforms of TaGA2ox2-1 have been described which all share the same catalytic activity. They are encoded by the following genes: G-9061 and G-9062.
   enzyme: GA5 3β-hydroxylase [Oryza sativa], encoded by GA3ox1; evidence: PMID 11438692, 18173378. Note: GA3ox1 is a multifunctional protein involved in gibberellin metabolism in rice. It can act as a gibberellin 3β-hydroxylase (for example, by catalyzing the conversion of gibberellin A5 to gibberellin A3)), as a 2,3-desaturase (by catalzying the transformation of gibberellin A20 to gibberellin A5), and as a gibberellin 2β-hydroxylase by catalyzing the conversion of gibberellin A1 to gibberellin A8 in vitro. It is a member of the 2-oxoglutarate-dependent dioxygenase family of proteins. GA3ox1 transcript levels are highest in unopened flowers.
   follows step 9
[gibberellin biosynthesis I (non C-3, non C-13 hydroxylation)]
12. gibberellin A12 + 2-oxoglutarate + dioxygen => gibberellin A15 (open lactone form) + succinate + CO2 (EC 1.14.11; RXN1F-162)
   enzyme: gibberellin 20-oxidase [Arabidopsis thaliana], encoded by GA20ox2 (AT5G51810); evidence: PMID 7630935. Note: The isoform GA20OX2 of Arabidopsis thaliana gibberellin 20-oxidase (GA 20-oxidase) was expressed in E. coli. The bacterial cell lysate containing the recombinant GA 20-oxidase converts GA12 mostly into GA9 with only minute amounts of GA15, GA24 and GA25. Additionally, GA20X2 was able to use GA53 as substrate albeit with lesser efficiency. Nonetheless when GA53 was used as substrate, only GA44 was detected as a product of the reaction. This is in contrast to the activity of Pisum sativum gibberellin 20-oxidase, which could convert GA53 into several gibberellins of the early 13-hydroxylation branch of the gibberellin biosynthesis pathway. At the time of this review, this enzyme has not been further characterized.
   enzyme: gibberellin 20-oxidase [Cucurbita maxima], encoded by GA20ox2; evidence: PMID 16126862. Note: The gibberellin 20-oxidase encoded by the Cucurbita maxima GA20OX2 gene (isolated from a cDNA library derived from root tips treated with the gibberellin biosynthesis inhibitor LAB150978) was expressed in E. coli The bacterial cell lysate containing the recombinant multifunctional GA 20-oxidase efficiently catalyzed the successive steps of conversion of GA12 to GA9 via GA24, as well as GA14 to GA4, and GA53 to GA20 via GA44.
   enzyme: gibberellin 20-oxidase [Arabidopsis thaliana], encoded by GA20ox1 (AT4G25420); evidence: PMID 7630935, 2236013. Note: The isoform GA20OX1 of Arabidopsis thaliana gibberellin 20-oxidase (GA 20-oxidase) was expressed in E. coli. The bacterial cell lysate containing the recombinant GA 20-oxidase could convert GA12 mostly into GA15 and GA9 although GA24, as well as trace amounts of GA25. Additionally, GA20X1 was able to use GA53 as substrate albeit with lesser efficiency. Nonetheless when GA53 was used as substrate, only GA44 was detected as a product of the reaction. This is in contrast to the activity of Pisum sativum gibberellin 20-oxidase, which could convert GA53 into several gibberellins of the early 13-hydroxylation branch of the gibberellin biosynthesis pathway. At the time of this review, this enzyme has not been further characterized.
   enzyme: gibberellin 20-oxidase [Arabidopsis thaliana], encoded by GA20ox3 (AT5G07200); evidence: PMID 7630935. Note: The isoform GA20OX3 of Arabidopsis thaliana gibberellin 20-oxidase (GA 20-oxidase) was expressed in E. coli. The bacterial cell lysate containing the recombinant GA 20-oxidase efficiently converts GA12 mostly into GA9 (95%) as well as small amounts of GA25 (5%). Unlike the two Arabidopsis GA 20-oxidase GA20OX1 and GA20OX2, no traces of GA15 GA24 were detected. Additionally, of the three Arabidopsis GA20X mentioned here, GA20OX3 was the only one that could convert GA53 relatively efficiently. The conversion of GA53 led to the production of GA44 as well as small amounts of GA19 and GA20. At the time of this review, this enzyme has not been further characterized.
   enzyme: gibberellin 20-oxidase [Triticum aestivum], encoded by GA20ox1D; evidence: PMID 16160850. Note: The Triticum aestivum (wheat) GA20ox1 gene encodes for a gibberellin (GA) 20-oxidase (TaGA20OX1). Cell lysates of E.coli expressing GA20ox1 could catalyze the 20-oxidation of primarily GA12 and GA53. However, more detailed investigation of the enzyme's activity showed it could used GA15, GA44, GA24 and GA19 as substrates, albeit with a much reduced efficiency. The enzyme was purified and shown to have Km and Vmax values of 0.07 μM and 13.8 nmol.min^-1.ml^-1 (GA12), 0.06 μM and 8.7 nmol.min^-1.ml^-1 (GA53), 0.37 μM and 11.4 nmol.min^-1.ml^-1 (GA15), 3.99 μM and 80 nmol.min^-1.ml^-1 (GA44), 0.82 μM and 87.7 nmol.min^-1.ml^-1 (GA24) and 8.64 μM and 69 nmol.min^-1.ml^-1 (GA19). Two more isoforms of this enzyme encoded by G-9058 and G-9059 have been said to have the same activity.
   enzyme: gibberellin 20-oxidase [Pisum sativum], encoded by GA20ox; evidence: PMID 9154988. Note: An isoform of Pisum sativum GA 20-oxidase was expressed in E. coli. The bacterial cell lysate containing the recombinant GA 20-oxidase could convert GA12 into GA15, GA24 and GA9, as well as GA53 into GA44, GA19 and GA20. Interestingly PsGA 20-oxidase was able to convert both GA12 and GA53 very efficiently in contrast to Arabidopsis and pumpkin GA 20-oxidases which preferentially convert GA12. The high activity of GA 20-oxidases with GA53 may be related to the fact that, contrary to Arabidopsis, pea produces mainly 13-hydroxylated GAs, indicating that early 13-hydroxylation is the predominant pathway (although this is not necessarily true in all tissue types). At the time of this review, this enzyme has not been further characterized.
   enzyme: gibberellin 20-oxidase [Cucurbita maxima], encoded by GA20ox; evidence: PMID 8078921, 7765793. Note: The gibberellin 20-oxidase encoded by the Cucurbita maxima GA20OX gene (isolated from a cDNA library of developing cotyledons) was expressed in E. coli. The bacterial cell lysate containing the recombinant GA 20-oxidase efficiently converts GA12 into GA15, GA24, and GA25, as well as GA53 into GA44, GA19 and GA17. The conversion of GA12 and GA53 led to a poor production of GA9 and GA20, respectively. This enzyme was purified to homogeneity and shown to require Fe2+, 2-oxoglutarate, and to have an absolute requirement for ascorbate, known to be involved in the reduction of FeOIII. Pumpkin GA 20-oxidase belongs to a class of plant dioxygenases.
13. gibberellin A15 (open lactone form) + dioxygen + 2-oxoglutarate => gibberellin A24 + H2O + CO2 + succinate (EC 1.14.20; RXN1F-163)
   enzyme: gibberellin 20-oxidase [Arabidopsis thaliana], encoded by GA20ox2 (AT5G51810); evidence: PMID 7630935. Note: The isoform GA20OX2 of Arabidopsis thaliana gibberellin 20-oxidase (GA 20-oxidase) was expressed in E. coli. The bacterial cell lysate containing the recombinant GA 20-oxidase converts GA12 mostly into GA9 with only minute amounts of GA15, GA24 and GA25. Additionally, GA20X2 was able to use GA53 as substrate albeit with lesser efficiency. Nonetheless when GA53 was used as substrate, only GA44 was detected as a product of the reaction. This is in contrast to the activity of Pisum sativum gibberellin 20-oxidase, which could convert GA53 into several gibberellins of the early 13-hydroxylation branch of the gibberellin biosynthesis pathway. At the time of this review, this enzyme has not been further characterized.
   enzyme: gibberellin 20-oxidase [Cucurbita maxima], encoded by GA20ox2; evidence: PMID 16126862. Note: The gibberellin 20-oxidase encoded by the Cucurbita maxima GA20OX2 gene (isolated from a cDNA library derived from root tips treated with the gibberellin biosynthesis inhibitor LAB150978) was expressed in E. coli The bacterial cell lysate containing the recombinant multifunctional GA 20-oxidase efficiently catalyzed the successive steps of conversion of GA12 to GA9 via GA24, as well as GA14 to GA4, and GA53 to GA20 via GA44.
   enzyme: gibberellin 20-oxidase [Arabidopsis thaliana], encoded by GA20ox1 (AT4G25420); evidence: PMID 7630935, 2236013. Note: The isoform GA20OX1 of Arabidopsis thaliana gibberellin 20-oxidase (GA 20-oxidase) was expressed in E. coli. The bacterial cell lysate containing the recombinant GA 20-oxidase could convert GA12 mostly into GA15 and GA9 although GA24, as well as trace amounts of GA25. Additionally, GA20X1 was able to use GA53 as substrate albeit with lesser efficiency. Nonetheless when GA53 was used as substrate, only GA44 was detected as a product of the reaction. This is in contrast to the activity of Pisum sativum gibberellin 20-oxidase, which could convert GA53 into several gibberellins of the early 13-hydroxylation branch of the gibberellin biosynthesis pathway. At the time of this review, this enzyme has not been further characterized.
   enzyme: gibberellin 20-oxidase [Arabidopsis thaliana], encoded by GA20ox3 (AT5G07200); evidence: PMID 7630935. Note: The isoform GA20OX3 of Arabidopsis thaliana gibberellin 20-oxidase (GA 20-oxidase) was expressed in E. coli. The bacterial cell lysate containing the recombinant GA 20-oxidase efficiently converts GA12 mostly into GA9 (95%) as well as small amounts of GA25 (5%). Unlike the two Arabidopsis GA 20-oxidase GA20OX1 and GA20OX2, no traces of GA15 GA24 were detected. Additionally, of the three Arabidopsis GA20X mentioned here, GA20OX3 was the only one that could convert GA53 relatively efficiently. The conversion of GA53 led to the production of GA44 as well as small amounts of GA19 and GA20. At the time of this review, this enzyme has not been further characterized.
   enzyme: gibberellin 20-oxidase [Triticum aestivum], encoded by GA20ox1D; evidence: PMID 16160850. Note: The Triticum aestivum (wheat) GA20ox1 gene encodes for a gibberellin (GA) 20-oxidase (TaGA20OX1). Cell lysates of E.coli expressing GA20ox1 could catalyze the 20-oxidation of primarily GA12 and GA53. However, more detailed investigation of the enzyme's activity showed it could used GA15, GA44, GA24 and GA19 as substrates, albeit with a much reduced efficiency. The enzyme was purified and shown to have Km and Vmax values of 0.07 μM and 13.8 nmol.min^-1.ml^-1 (GA12), 0.06 μM and 8.7 nmol.min^-1.ml^-1 (GA53), 0.37 μM and 11.4 nmol.min^-1.ml^-1 (GA15), 3.99 μM and 80 nmol.min^-1.ml^-1 (GA44), 0.82 μM and 87.7 nmol.min^-1.ml^-1 (GA24) and 8.64 μM and 69 nmol.min^-1.ml^-1 (GA19). Two more isoforms of this enzyme encoded by G-9058 and G-9059 have been said to have the same activity.
   enzyme: gibberellin 20-oxidase [Pisum sativum], encoded by GA20ox; evidence: PMID 9154988. Note: An isoform of Pisum sativum GA 20-oxidase was expressed in E. coli. The bacterial cell lysate containing the recombinant GA 20-oxidase could convert GA12 into GA15, GA24 and GA9, as well as GA53 into GA44, GA19 and GA20. Interestingly PsGA 20-oxidase was able to convert both GA12 and GA53 very efficiently in contrast to Arabidopsis and pumpkin GA 20-oxidases which preferentially convert GA12. The high activity of GA 20-oxidases with GA53 may be related to the fact that, contrary to Arabidopsis, pea produces mainly 13-hydroxylated GAs, indicating that early 13-hydroxylation is the predominant pathway (although this is not necessarily true in all tissue types). At the time of this review, this enzyme has not been further characterized.
   enzyme: gibberellin 20-oxidase [Cucurbita maxima], encoded by GA20ox; evidence: PMID 8078921, 7765793. Note: The gibberellin 20-oxidase encoded by the Cucurbita maxima GA20OX gene (isolated from a cDNA library of developing cotyledons) was expressed in E. coli. The bacterial cell lysate containing the recombinant GA 20-oxidase efficiently converts GA12 into GA15, GA24, and GA25, as well as GA53 into GA44, GA19 and GA17. The conversion of GA12 and GA53 led to a poor production of GA9 and GA20, respectively. This enzyme was purified to homogeneity and shown to require Fe2+, 2-oxoglutarate, and to have an absolute requirement for ascorbate, known to be involved in the reduction of FeOIII. Pumpkin GA 20-oxidase belongs to a class of plant dioxygenases.
14. gibberellin A24 + dioxygen + 2-oxoglutarate => H+ + gibberellin A9 + 2 CO2 + succinate (EC 1.14.11; RXN1F-164)
   enzyme: gibberellin 20-oxidase [Arabidopsis thaliana], encoded by GA20ox2 (AT5G51810); evidence: PMID 7630935. Note: The isoform GA20OX2 of Arabidopsis thaliana gibberellin 20-oxidase (GA 20-oxidase) was expressed in E. coli. The bacterial cell lysate containing the recombinant GA 20-oxidase converts GA12 mostly into GA9 with only minute amounts of GA15, GA24 and GA25. Additionally, GA20X2 was able to use GA53 as substrate albeit with lesser efficiency. Nonetheless when GA53 was used as substrate, only GA44 was detected as a product of the reaction. This is in contrast to the activity of Pisum sativum gibberellin 20-oxidase, which could convert GA53 into several gibberellins of the early 13-hydroxylation branch of the gibberellin biosynthesis pathway. At the time of this review, this enzyme has not been further characterized.
   enzyme: gibberellin 20-oxidase [Cucurbita maxima], encoded by GA20ox2; evidence: PMID 16126862. Note: The gibberellin 20-oxidase encoded by the Cucurbita maxima GA20OX2 gene (isolated from a cDNA library derived from root tips treated with the gibberellin biosynthesis inhibitor LAB150978) was expressed in E. coli The bacterial cell lysate containing the recombinant multifunctional GA 20-oxidase efficiently catalyzed the successive steps of conversion of GA12 to GA9 via GA24, as well as GA14 to GA4, and GA53 to GA20 via GA44.
   enzyme: gibberellin 20-oxidase [Arabidopsis thaliana], encoded by GA20ox1 (AT4G25420); evidence: PMID 7630935, 2236013. Note: The isoform GA20OX1 of Arabidopsis thaliana gibberellin 20-oxidase (GA 20-oxidase) was expressed in E. coli. The bacterial cell lysate containing the recombinant GA 20-oxidase could convert GA12 mostly into GA15 and GA9 although GA24, as well as trace amounts of GA25. Additionally, GA20X1 was able to use GA53 as substrate albeit with lesser efficiency. Nonetheless when GA53 was used as substrate, only GA44 was detected as a product of the reaction. This is in contrast to the activity of Pisum sativum gibberellin 20-oxidase, which could convert GA53 into several gibberellins of the early 13-hydroxylation branch of the gibberellin biosynthesis pathway. At the time of this review, this enzyme has not been further characterized.
   enzyme: gibberellin 20-oxidase [Arabidopsis thaliana], encoded by GA20ox3 (AT5G07200); evidence: PMID 7630935. Note: The isoform GA20OX3 of Arabidopsis thaliana gibberellin 20-oxidase (GA 20-oxidase) was expressed in E. coli. The bacterial cell lysate containing the recombinant GA 20-oxidase efficiently converts GA12 mostly into GA9 (95%) as well as small amounts of GA25 (5%). Unlike the two Arabidopsis GA 20-oxidase GA20OX1 and GA20OX2, no traces of GA15 GA24 were detected. Additionally, of the three Arabidopsis GA20X mentioned here, GA20OX3 was the only one that could convert GA53 relatively efficiently. The conversion of GA53 led to the production of GA44 as well as small amounts of GA19 and GA20. At the time of this review, this enzyme has not been further characterized.
   enzyme: gibberellin 20-oxidase [Triticum aestivum], encoded by GA20ox1D; evidence: PMID 16160850. Note: The Triticum aestivum (wheat) GA20ox1 gene encodes for a gibberellin (GA) 20-oxidase (TaGA20OX1). Cell lysates of E.coli expressing GA20ox1 could catalyze the 20-oxidation of primarily GA12 and GA53. However, more detailed investigation of the enzyme's activity showed it could used GA15, GA44, GA24 and GA19 as substrates, albeit with a much reduced efficiency. The enzyme was purified and shown to have Km and Vmax values of 0.07 μM and 13.8 nmol.min^-1.ml^-1 (GA12), 0.06 μM and 8.7 nmol.min^-1.ml^-1 (GA53), 0.37 μM and 11.4 nmol.min^-1.ml^-1 (GA15), 3.99 μM and 80 nmol.min^-1.ml^-1 (GA44), 0.82 μM and 87.7 nmol.min^-1.ml^-1 (GA24) and 8.64 μM and 69 nmol.min^-1.ml^-1 (GA19). Two more isoforms of this enzyme encoded by G-9058 and G-9059 have been said to have the same activity.
   enzyme: gibberellin 20-oxidase [Pisum sativum], encoded by GA20ox; evidence: PMID 9154988. Note: An isoform of Pisum sativum GA 20-oxidase was expressed in E. coli. The bacterial cell lysate containing the recombinant GA 20-oxidase could convert GA12 into GA15, GA24 and GA9, as well as GA53 into GA44, GA19 and GA20. Interestingly PsGA 20-oxidase was able to convert both GA12 and GA53 very efficiently in contrast to Arabidopsis and pumpkin GA 20-oxidases which preferentially convert GA12. The high activity of GA 20-oxidases with GA53 may be related to the fact that, contrary to Arabidopsis, pea produces mainly 13-hydroxylated GAs, indicating that early 13-hydroxylation is the predominant pathway (although this is not necessarily true in all tissue types). At the time of this review, this enzyme has not been further characterized.
15. gibberellin A9 + 2-oxoglutarate + dioxygen => gibberellin A4 + succinate + CO2 (EC 1.14.11; RXN1F-165)
   enzyme: gibberellin 3-oxidase [Cucurbita maxima], encoded by GA3ox3; evidence: PMID 16126862. Note: The Cucurbita maxima GA3ox3 gene was expressed in E.coli and shown to encode for a gibberellin (GA) 3-oxidase (PcGA3OX1). Cell lysates of E.coli expressing GA3ox3 could only catalyze the 3-oxidation of GA9 to GA4.
   enzyme: gibberellin9 3-oxidase [Arabidopsis thaliana], encoded by GA3ox2 (AT1G80340); evidence: PMID 9836749. Note: The Arabidopsis thaliana GA4H gene was isolated through sequence similarity with another Arabidopsis gibberellin 3-oxidase (GA3ox1). The gene was heterologously expressed in E. coli. The recombinant protein was said by the authors to catalyze the conversion of both GA9 and GA20, although the data was not shown.
   enzyme: gibberellin 3-oxidase [Triticum aestivum], encoded by GA3ox2-1; evidence: PMID 16160850. Note: The Triticum aestivum (wheat) G3ox2 gene encodes for a gibberellin (GA) 3-oxidase (TaGA3ox2). Cell lysates of E.coli expressing GA3ox2 could catalyze the 3β-hydroxylation of a broad range of GAs including a) GAs with a C19 skeleton (GA9 and GA20), b) GAs with a C20 skeleton (GA15 and GA44), and c) 2,3-unsaturated GAs (GA5 and 2,3-didehydroGA9). TaGA3ox2 showed no activity in the presence of the C20 GAs GA12, GA53, GA24, GA19 and GA25. Interestingly, although TaGA3ox2 functions mainly as a 3β-hydroxylase, it was shown to also possess 2β-hydroxylase, 2,3-desaturase, 2,3-epoxidase and even 13-hydroxylase activities. Indeed, GA9, GA20, GA5, GA15 and 2,3-dehydroGA9 were converted to a variety of substrates (see enzymatic reactions below for detail). The enzyme was purified and shown to have Km and Vmax values of 1.00 μM and 20.3 nmol.min^-1.ml^-1 (GA9) and 2.02 μM and 16.6 nmol.min^-1.ml^-1 (GA20). Note: Two more isoforms of TaGA2ox2-1 have been described which all share the same catalytic activity. They are encoded by the following genes: G-9061 and G-9062.
   enzyme: gibberellin 3-oxidase [Spinacia oleracea], encoded by GA3ox1; evidence: PMID 12481092. Note: The Spinacia oleracea GA3ox1 gene was expressed in E.coli and shown to encode for a gibberellin (GA) 3-oxidase (SoGA3OX1). Cell lysates of E.coli expressing GA3ox1 could catalyze the 3β-hydroxylation of GA9 and GA20. Those two GAs were shown to be hydroxylated respectively into GA4 and GA1.
   enzyme: gibberellin 3-oxidase [Cucurbita maxima], encoded by GA3ox1; evidence: PMID 9286114. Note: The gibberellin 2β,3β-hydroxylase (GA 2,3-OX) was first partially purified from the endosperm of Curcubita maxima. It was first demonstrated to allow the 3 -hydroxylation of GA15 into GA37, and was characterized as a 2-oxoglutarate-dependent GA 3 -hydroxylase, the activity of which was enhanced by the addition of ascorbate, Fe2+, DTT and catalase. Later, the gene encoding this protein was isolated from the endosperm of the same plant. This gene was expressed in E. coli. The recombinant gibberellin 3β-hydroxylase (GA3OX) present in the bacterial cell lysate was shown to have the 3β-hydroxylase activity previously reported with the native protein, but to also catalyze 2β-hydroxylations of GAs. Accordingly, the enzyme was renamed gibberellin 2 3 -hydroxylase. The bacterial cell lysate containing GA 2 3 -OX was used to assess the conversion efficiency of the protein towards a number of radiolabeled gibberellins (GAs). Of the various GAs tested GA15, GA24, GA25 and GA17 were found to be the best substrates for 3β-hydroxylation (GA12-aldehyde, GA12, GA9 and GA20 were also hydroxylated albeit less efficiently). Moreover, GA25, GA13, GA28 and GA4 (poorly) were 2β-hydroxylated. This demonstrates that Curcubita maxima gibberellin 2 3 -hydroxylase has a very broad susbtrate specificity. The recombinant enzyme, however, prefers substrates containing C20-alcohol, aldehyde or carboxylic acid groups, such as GA15, GA24, GA25, respectively. It catalyzes, at lower efficiency, the hydroxylation at position 2β of those GA precursors containing a C20-carboxylic acid group (GA25, GA13 and GA17). All other substrates, including C19 GAs, were only hydroxylated at the 3β position.
   enzyme: gibberellin 3-oxidase [Arabidopsis thaliana], encoded by GA3ox1 (AT1G15550); evidence: PMID 2236013, 9625708. Note: The GA4 gene was isolated from floral apices of the ga1-2 mutant of Arabidopsis thaliana L. Heynh. This gene was shown to encode a gibberellin 3β-hydroxylase (GA3OX). The recombinant GA 3β-oxidase was expressed in E. coli, the bacterial cell lysates of which was used to assess the conversion efficiency of the protein towards a number of radiolabeled gibberellins (GAs). Of the various GAs tested GA9 was the preferred substrate, which is consistent with the predominance of non-13-hydroxylated GAs in Arabidopsis. GA3OX was also shown to efficiently convert GA20 and to a lesser extent GA15, GA24 and GA44. Interestingly, the closed lactone form of GA15 was hydroxylated almost as efficiently as GA20 (see reaction gibberellin A15 (closed lactone form) + dioxygen + 2-oxoglutarate => gibberellin A37 (closed lactone form) + succinate + CO2), while the open lactone was a poor substrate. In general, C19-GAs are much better substrates for GA3OX than C19-GAs.
   enzyme: gibberellin 3-oxidase [Phaseolus coccineus], encoded by GA3ox1; evidence: PMID 15894806. Note: The Phaseolus coccineus GA3ox1 gene was expressed in E.coli and shown to encode for a gibberellin (GA) 3-oxidase (PcGA3OX1). Cell lysates of E.coli expressing GA3ox1 could catalyze the 3-oxidation of GA20 and GA9 to GA1 and GA4, respectively. GA29 and GA8 were not detected indicating that the recombinant protein does not possess any 2β-hydroxylase activity against GA20 to GA1. Study of the mRNA localization of this gene during embryo development showed it is specifically found in the suspensor during the early cotyledonary stage, and in the inner layer of the integument at the cotyledonary stage.
   enzyme: GA9 3β-hydroxylase [Oryza sativa], encoded by GA3ox1; evidence: PMID 11438692, 18173378. Note: GA3ox1 is a multifunctional protein involved in gibberellin metabolism in rice. It can act as a gibberellin 3β-hydroxylase (for example, by catalyzing the conversion of gibberellin A5 to gibberellin A3)), as a 2,3-desaturase (by catalzying the transformation of gibberellin A20 to gibberellin A5), and as a gibberellin 2β-hydroxylase by catalyzing the conversion of gibberellin A1 to gibberellin A8 in vitro. It is a member of the 2-oxoglutarate-dependent dioxygenase family of proteins. GA3ox1 transcript levels are highest in unopened flowers.
